Ldb1 (MGI:MGI:894762)
GO-CAM causal activity model. Organism: Mus musculus.

Annotated activities:
- Ldb1 has LIM domain binding [PMID 9192866]
- Ldb1 has chromatin binding; input Hbb-b1 [PMID 19011221]
- Ldb1 has chromatin binding; input Hba-a1 [PMID 19011221]
- Ldb1 has chromatin binding; input Klf1; occurs in erythroid lineage cell [PMID 18550854]
- Ldb1 has chromatin binding; occurs in erythroid lineage cell [PMID 18550854]
- Ldb1 has identical protein binding; input Ldb1 [PMID 19323994]
- Ldb1 acts causally upstream of or within positive regulation of transcription by RNA polymerase II [PMID 17991461]
- Ldb1 acts causally upstream of or within cerebellar Purkinje cell differentiation (occurs in cerebellum) [PMID 17664423]
- Ldb1 acts causally upstream of or within cellular component assembly (occurs in cornea epithelium; occurs in epithelial cell) [PMID 17991461]
- Ldb1 acts causally upstream of or within Wnt signaling pathway [PMID 12490556]
- Ldb1 acts causally upstream of or within positive regulation of cell adhesion [PMID 17991461]
- Ldb1 acts causally upstream of or within somatic stem cell population maintenance (occurs in coat hair follicle) [PMID 17991461]
- Ldb1 acts causally upstream of or within gastrulation with mouth forming second [PMID 12490556]
- Ldb1 acts causally upstream of or within cerebellum development (results in development of cerebellum) [PMID 17664423]
- Ldb1 acts causally upstream of or within anterior/posterior axis specification [PMID 12490556]
- Ldb1 acts causally upstream of or within hair follicle development (results in development of coat hair follicle) [PMID 17991461]
- Ldb1 acts causally upstream of or within epithelial structure maintenance (occurs in cornea epithelium) [PMID 17991461]
- Ldb1 has protein binding [PMID 19323994]
- Ldb1 has protein binding; input Lmo4 [PMID 19666821]
- Ldb1 has protein binding; input Lhx1 [PMID 8918878]
- Ldb1 has protein binding; input Lmo4; occurs in skin [PMID 17991461]
- Ldb1 has protein binding; input Ssbp3 [PMID 19323994]
- Ldb1 has protein binding; input Lhx2; occurs in skin [PMID 17991461]
- Ldb1 has protein binding; input Isl1 [PMID 19666821]
Other statements:
- Ldb1 (located in nucleus) [PMID 19011221]
- Ldb1 (part of RNA polymerase II transcription regulator complex) [PMID 9860983]
- Ldb1 (part of transcription regulator complex (part of interneuron)) [PMID 19323994]